Target: PPP3CB
Organism: Homo sapiens
Identifier: P16298
Protein name: Serine/threonine-protein phosphatase 2B catalytic subunit beta isoform

Regulation collected from pathway and interaction resources:
1. CALM3 (Calmodulin-3) activates PPP3CB [HINT, SIGNOR, Wang; PMID 33961781, 35271311, 11796223]
2. CALM1 (Calmodulin-1) activates PPP3CB [SIGNOR, Wang; PMID 11796223]
3. CALM2 (Calmodulin-2) activates PPP3CB [SIGNOR, Wang; PMID 11796223]
4. Signalling regulators without a cited paper, each activates PPP3CB: CALML3, CALML5, CALML6, CAMK2B, MTOR, PLCG1, PLCG2 [Wang]
5. AR (Androgen receptor) regulates transcription of PPP3CB [HTRIdb; PMID 20610535]
6. FOXP3 (Forkhead box protein P3) regulates transcription of PPP3CB [HTRIdb; PMID 20554955]
7. Binding partners, no direction known: CABIN1 [HPRD, NetPath, SPIKE, Wang; PMID 11714752, 9655484]

Intercellular roles and location: intracellular
NetPath pathways: T Cell Receptor (TCR)